MNXR149883: 2-alkenal reductase (NADP(+))

Reaction: NADP(+) + an n-alkanal = (2E)-fatty aldehyde + NADPH
Not balanced or not checked.
Compounds:
- NADP(+) (MNXM5; chebi:58349), C21H25N7O17P3, charge -3, SMILES NC(=O)C1=CC=C[N+]([C@@H]2O[C@H](COP(=O)([O-])OP(=O)([O-])OC[C@H]3O[C@@H](N4C=NC5=C4N=CN=C5N)[C@H](OP(=O)([O-])[O-])[C@@H]3O)[C@@H](O)[C@H]2O)=C1
- an n-alkanal (MNXM726972; chebi:12834), C3H5O*, charge 0, SMILES [*]CCC=O
- (2E)-fatty aldehyde (MNXM729144; chebi:84588), C3H3O*, charge 0, SMILES [*]/C=C/C=O
- NADPH (MNXM738702; chebi:57783), C21H26N7O17P3, charge -4, SMILES NC(=O)C1=CN([C@@H]2O[C@H](COP(=O)([O-])OP(=O)([O-])OC[C@H]3O[C@@H](N4C=NC5=C4N=CN=C5N)[C@H](OP(=O)([O-])[O-])[C@@H]3O)[C@@H](O)[C@H]2O)C=CC1
EC numbers: 1.3.1.102 (2-alkenal reductase (NADP(+)))

The same reaction in each source database:
- MetaCyc RXN-14535: a 1-alkanal + NADP+ = an alk-2-enal + NADPH + H+
- Rhea 44724: 2,3-saturated fatty aldehyde + NADP(+) = (2E)-fatty aldehyde + NADPH + H(+)
